Regulon: LexA regulon
Organism: Dorea longicatena DSM 13814
Source: RegPrecise 3
Regulator type: Transcription factor
Regulation mode: repressor
Size: 5 genes in 3 operons
Method: comparative genomics reconstruction; positions are relative to the first gene's start codon
Biological process: SOS response
Effector: DNA damage
Regulator family: LexA
Regulator locus tag: DORLON_00532
Regulog: LexA - Clostridia-3

Regulated operons:
- lexA. Sites: ACGAACATGTGTTCCT at -178 (score 4.6); TCGAACACATGTTTGT at -142 (score 5); TCGAACATATTTTCTA at -105 (score 4.9). Genes: lexA (DORLON_00532): SOS-response repressor and protease LexA (EC 3.4.21.88).
- recA-recX. Site: ACGAACACTCGTTCGA at -38 (score 4.8). Genes: recA (DORLON_02453): Recombination protein A; recX (DORLON_02452): regulatory protein RecX.
- COG4277-BACPEC_02112. Sites: AAGAACGAATGTTCGA at -58 (score 5.1); AAGAACACTTGTTTGT at -27 (score 4.7). Genes: COG4277 (DORLON_02750): Predicted DNA-binding protein with the Helix-hairpin-helix motif; BACPEC_02112 (DORLON_02749): Uracil-DNA glycosylase, family 1.
